Mitochondrial and endoplasmic reticulum-associated signaling regulates the molecular mechanism of chronic liver disease
Progress of mitochondrial and endoplasmic reticulum-associated signaling and its regulation of chronic liver disease by Chinese medicine. Yang Zheng, et al. World J Hepatol. 2024 Apr 27;16(4). PMC11056900, F3

Mitochondrial and endoplasmic reticulum-associated signaling regulates the molecular mechanism of chronic liver disease. Reactive oxygen species (ROS) in the endoplasmic reticulum (ER) initiates Ca2+ efflux from Insp3 and Ca ion channels, and the Ser36 site is dephosphorylated and can be transferred to mitochondria-associated ER membranes (MAMs) to mediate ROS production. ROS promotes Ca2+ in the ER to flow to the mitochondria through the MAMs and increases mitochondrial ROS production, and conversely, the increase in ROS affects Ca2+ and initiates the opening of permeability transition pores, and the swelling of the mitochondria causes the rupture of the outer membrane, which can lead to oxidative damage to DNA and cause adenosine triphosphate depletion. Beclinl and PINK1/Parkin mediate mitochondrial autophagy, and together with PINKI, promote an increase in MAMs and omegasome formation. Excessive accumulation of ROS leads to endoplasmic reticulum stress, activation of the ATF6, IRE1, and PERK, the three unfolded protein response pathways, and the up-regulation of NF-κB activity, promoting the secretion of hepatocyte inflammatory factors and chemokines, leading to functional deterioration of hepatocytes. MAMs: Mitochondria-associated ER membranes; ERS: Endoplasmic reticulum stress; ATP: Adenosine triphosphate

Candidate Homo sapiens genes, from OCR of the figure and alias matching: MFN2, ROS1, MFN1, ATF6
